Organism: Mus musculus
Source: CORUM
Purification: x-ray crystallography;  cosedimentation;  circular dichroism
Reference: PMID 11448961

Subunits (2):
- Kpna2 (karyopherin subunit alpha 2): Importin subunit alpha-1 
- Kpnb1 (karyopherin subunit beta 1): Importin subunit beta-1

Complex: Kpna2-Kpnb1 complex
The importin-alpha/beta complex binds representative monopartite NLS (simian virus 40 large T-antigen) and bipartite NLS (nucleoplasmin) with affinities (K(D) = 3.5 x 10(-8) m and 4.8 x 10(-8) m, respectively).
Functions: protein transport; protein transporter activity; transport; nucleus
